Pathway figure: Structural genomics and the Protein Data Bank
Paper: Structural genomics and the Protein Data Bank. Karolina Michalska, et al. J Biol Chem. 2021 Jan-Jun;296:100747. PMC8166929, F4

Caption: Combining metabolic reconstruction and structural genomics approaches for an integrated annotation of the T. maritima central metabolic network. Underlying genomics information (bottom) enabled both a metabolic reconstruction (left subpanel) and an atomic-level structure determination/modeling of all T. maritima proteins (right subpanel). Integration of these two approaches enabled detailed information to be acquired for every reaction in the network (upper subpanel); an example from the T. maritima serine degradation pathway is illustrated. Figure taken from ().
